Frmd6 (MGI:MGI:2442579)
Organism: Mus musculus
Type: Gene Ontology causal activity model

Annotated activities:
- Frmd6 acts causally upstream of or within regulation of actin filament-based process [genetic interaction: PMID 21685893]
- Frmd6 acts causally upstream of or within intracellular protein localization [mutant phenotype: PMID 21685893]
- Frmd6 acts causally upstream of or within apical constriction [genetic interaction: PMID 21685893]
- Frmd6 has protein binding; input Nectin1 [physical interaction: PMID 22512338]
Other statements:
- Frmd6 (located in apical junction complex) [direct assay: PMID 22512338]